Pathway figure: Schematic cartoon of KSG-002 effects on TNBC microenvironment
Paper: A New Herbal Formula, KSG-002, Suppresses Breast Cancer Growth and Metastasis by Targeting NF-κB-Dependent TNFα Production in Macrophages. Sang-Mi Woo, et al. Evid Based Complement Alternat Med. 2013;2013:728258. PMC3683439, F5

Caption: Schematic cartoon of KSG-002 effects on TNBC microenvironment. KSG-002 inhibits breast tumor growth and metastasis by blocking NF-κB-dependent TNFα production in macrophages. KSG-002 in our study inhibited TNFα production from macrophages through blocking NF-κB pathway, resulting in the suppression of tumor cell growth and metastasis. As TNFα is abundant in tumor microenvironment and produced from different types of cells, it still remains to elucidate whether KSG-002 targets other cell types producing TNFα. Interestingly, KSG-002 with TNFα caused breast cancer cell death, indicating that KSG-002 may sensitize cells to TNFα. Thus, KSG-002 seems to have pleiotropic roles in tumor microenvironment, while our present data demonstrate its role against macrophagic TNFα production in metastatic breast cancer microenvironment.
